Imipramine
Canis lupus familiaris, Comparative Toxicogenomics Database, MeSH D007099

Effects on cell and tissue processes:
- Imipramine inhibits the reaction [Tyramine results in increased vasoconstriction], in Ear, Arteries (PMID 2905902)
- Imipramine inhibits the reaction [Tyramine results in increased vasoconstriction], in Spleen, Arteries (PMID 10361886)
- Imipramine promotes the reaction [Acetaldehyde results in increased vasoconstriction], in Ear, Arteries (PMID 2905902)
- Imipramine promotes the reaction [Norepinephrine results in increased vasoconstriction], in Spleen, Arteries (PMID 10361886)
